Peptide 2-[3-carboxy-3-(dimethylammonio)propyl]-L-histidine
KEGG compound C16720
Also called: 2-[3-Carboxy-3-(dimethylammonio)propyl]-L-histidine; EF-2 2-[3-carboxy-3-(dimethylammonio)propyl]-L-histidine; Elongation factor 2 2-[3-carboxy-3-(dimethylammonio)propyl]-L-histidine; 2-[(3S)-3-Carboxy-3-(dimethylamino)propyl]-L-histidine-[translation elongation factor 2]

Properties:
Formula: C13H19N5O4R2

Reactions:
S-Adenosyl-L-methionine + Peptide 2-[3-carboxy-3-(methylammonio)propyl]-L-histidine <=> S-Adenosyl-L-homocysteine + Peptide 2-[3-carboxy-3-(dimethylammonio)propyl]-L-histidine (R08468, EC 2.1.1.98)
S-Adenosyl-L-methionine + Peptide 2-[3-carboxy-3-(dimethylammonio)propyl]-L-histidine <=> S-Adenosyl-L-homocysteine + Peptide diphthine (R08469, EC 2.1.1.98)

Comment:
Generic compound in reaction hierarchy
Precursor of Diphthamide
Modified histidine residue of elongation factor 2(EF-2)

Cross-references:
PubChem: 96023244
ChEBI: 80681
